MNXR136466: rbs_216

Reaction: cytidine (MNXM1363925) [side 1] = L-cystine (MNXM927) [side 2]
Not balanced or not checked. Transport between compartments.
Compounds:
- cytidine (MNXM1363925; chebi:17562), C9H13N3O5, charge 0, SMILES NC1=NC(=O)N([C@@H]2O[C@H](CO)[C@@H](O)[C@H]2O)C=C1
- L-cystine (MNXM927; chebi:35491), C6H12N2O4S2, charge 0, SMILES [NH3+][C@@H](CSSC[C@H]([NH3+])C(=O)[O-])C(=O)[O-]

The same reaction in each source database:
- ModelSEED rxn11081 (rbs_216): H+ [inside] + Cystine [inside] = Cytidine [outside]
